Cd2ap mouse PMID:30612599
GO-CAM causal activity model. Organism: Mus musculus.
Gene products: Cd2ap

Activities:
1. activity of Cd2ap [PMID 30612599]
   is causally upstream of or within renal albumin absorption [PMID 30612599]
2. activity of Cd2ap [PMID 30612599]
   is causally upstream of or within kidney development [PMID 30612599]